A119637
organism not stated, Comparative Toxicogenomics Database, MeSH C436344

Interactions in context:
- A119637 binds to and results in decreased activity of ADRA1D protein (PMID 12086979)
